LPCAT2 (Homo sapiens): relations recorded in KEGG
Pathway Commons derived these pairs by rule from the database's reactions. Any PMIDs belong to those reactions, and may not test the pair.

LPCAT2 catalyses a step that follows the step catalysed by ACAA1 [PMID 6766863, 11330072]; ACOT12; ACOT4; AWAT2; CHAT; CPT1A; CPT1B; CPT1C; CPT2; DLAT; ELOVL6; GCAT; GNPAT; GNPNAT1; LPCAT3; LPGAT1; MBOAT1; MBOAT7; SOAT1; TAFAZZIN.
LPCAT2 catalyses a step that precedes the step catalysed by AACS [PMID 7061490, 12623130, 16243729, 16704971, 16864775, 17182612 and 5 more]; AASDHPPT [PMID 11286508, 12815048, 16243729, 16704971, 16864775, 17182612 and 3 more]; ACAA1 [PMID 6766863, 11330072]; ACOT12; AWAT2; CHAT; CPT1A [PMID 9691089]; CPT1B [PMID 9344464]; CPT1C; CPT2 [PMID 1528846]; DLAT; ELOVL6; GCAT; GNPAT; GNPNAT1; LPCAT3; LPGAT1; MBOAT1; MBOAT7; SOAT1; TAFAZZIN.